Protoporphyrin-IX biosynthesis in Methylobacillus flagellatus (strain ATCC 51484 / DSM 6875 / VKM B-1610 / KT)

Class: Porphyrin-containing compound metabolism

Sub-pathway: 5-aminolevulinate from L-glutamyl-tRNA(Glu)
Step 1 of 2: Glutamyl-tRNA reductase, gene hemA (Mfla_2473), UniProt Q1GYE9, EC 1.2.1.70
  (S)-4-amino-5-oxopentanoate + tRNA(Glu) + NADP(+) = L-glutamyl-tRNA(Glu) + NADPH + H(+) [RHEA:12344]
  Function: Catalyzes the NADPH-dependent reduction of glutamyl-tRNA(Glu) to glutamate 1-semialdehyde (GSA).
  Evidence for the pathway: by sequence model
Step 2 of 2: Glutamate-1-semialdehyde 2,1-aminomutase, gene hemL (Mfla_2664), UniProt Q1GXW0, EC 5.4.3.8
  (S)-4-amino-5-oxopentanoate = 5-aminolevulinate [RHEA:14265]
  Cofactors: pyridoxal 5'-phosphate
  Location: Cytoplasm
  Evidence for the pathway: by sequence model

Sub-pathway: coproporphyrinogen-III from 5-aminolevulinate
Step 2 of 4: Porphobilinogen deaminase, gene hemC (Mfla_0035), UniProt Q1GXA1, EC 2.5.1.61
  4 porphobilinogen + H2O = hydroxymethylbilane + 4 NH4(+) [RHEA:13185]
  Cofactors: dipyrromethane
  Evidence for the pathway: by sequence model
Step 4 of 4: Uroporphyrinogen decarboxylase, gene hemE (Mfla_2666), UniProt Q1GXV8, EC 4.1.1.37
  uroporphyrinogen III + 4 H(+) = coproporphyrinogen III + 4 CO2 [RHEA:19865]
  Location: Cytoplasm
  Function: Catalyzes the decarboxylation of four acetate groups of uroporphyrinogen-III to yield coproporphyrinogen-III.
  Evidence for the pathway: by sequence model

Sub-pathway: protoporphyrinogen-IX from coproporphyrinogen-III (O2 route)
Step 1 of 1: Oxygen-dependent coproporphyrinogen-III oxidase, gene hemF (Mfla_0346), UniProt Q1H4H0, EC 1.3.3.3
  coproporphyrinogen III + O2 + 2 H(+) = protoporphyrinogen IX + 2 CO2 + 2 H2O [RHEA:18257]
  Cofactors: a divalent metal cation
  Location: Cytoplasm
  Function: Involved in the heme biosynthesis. Catalyzes the aerobic oxidative decarboxylation of propionate groups of rings A and B of coproporphyrinogen-III to yield the vinyl groups in protoporphyrinogen-IX.
  Evidence for the pathway: by sequence model
